# aspartyltransferase
EC 2.3.2.7
Class: Transferases > Acyltransferases > Aminoacyltransferases
Systematic name: L-asparagine:hydroxylamine gamma-aspartyltransferase
Also called: beta-aspartyl transferase; aspartotransferase

Reaction
  L-asparagine + hydroxylamine = NH3 + beta-L-aspartylhydroxamate

Reactions in KEGG
  L-Asparagine + Hydroxylamine <=> Ammonia + beta-L-Aspartylhydroxamate (R01485)

Substrates
  L-asparagine; hydroxylamine

Products
  NH3; beta-L-aspartylhydroxamate

History
  EC 2.3.2.7 created 1972

References
  Jayaram HN et al. Aspartotransferase from Mycobacterium tuberculosis H37Ra. Indian J Biochem 6:106-110 (1969)
